MNXR180852: triacylglycerol acylhydrolase (18:1(11Z)/18:1(9Z)/18:1(11Z))

Reaction: TG(18:1(11Z)/18:1(9Z)/18:1(11Z)) (MNXM135915) + H2O (WATER) = 1,2-Diacyl-sn-glycerol (1-(11Z)-octadecenoyl,2-(9Z)-octadecenoyl, 18:1(11Z)/18:1(9Z)) (MNXM145566) + octadecenoate (MNXM65309)
Not balanced or not checked.
Compounds:
- TG(18:1(11Z)/18:1(9Z)/18:1(11Z)) (MNXM135915; chebi:171445), C57H104O6, charge 0, SMILES CCCCCC/C=C\CCCCCCCCCC(=O)OCC(COC(=O)CCCCCCCCC/C=C\CCCCCC)OC(=O)CCCCCCC/C=C\CCCCCCCC
- H2O (WATER; mnx:WATER), H2O, charge 0, SMILES [H]O[H]
- 1,2-Diacyl-sn-glycerol (1-(11Z)-octadecenoyl,2-(9Z)-octadecenoyl, 18:1(11Z)/18:1(9Z)) (MNXM145566; biggM:12dgr18111Z1819Z)
- octadecenoate (MNXM65309; chebi:78049), CO2*, charge -1, SMILES [*]C(=O)[O-]

The same reaction in each source database:
- ModelSEED rxn35119 (triacylglycerol acylhydrolase (18:1(11Z)/18:1(9Z)/18:1(11Z)); R_TAGAH18111Z1819Z18111Z): H2O + Triacylglycerol (18:1(11Z)/18:1(9Z)/18:1(11Z)) = H+ + octadecenoate + 1,2-Diacyl-sn-glycerol (1-(11Z)-octadecenoyl,2-(9Z)-octadecenoyl, 18:1(11Z)/18:1(9Z))
